csrnp1b (ZFIN:ZDB-GENE-030131-1515)
GO-CAM causal activity model. Organism: Danio rerio.

Annotated activities:
- csrnp1b acts causally upstream of or within midbrain development [mutant phenotype: PMID 19544579]
- csrnp1b acts causally upstream of or within diencephalon development [mutant phenotype: PMID 19544579]